Cannabinoids
organism not stated, Comparative Toxicogenomics Database, MeSH D002186

Cannabinoids binds to protein:
- HMOX1, KEAP1, NFE2L2 (PMID 35926578)

Effects on cell and tissue processes:
- Cannabinoids results in decreased mitotic sister chromatid segregation (PMID 27208973)
- Cannabinoids results in decreased mitotic spindle assembly (PMID 27208973)
- Cannabinoids affects positive regulation of cell differentiation, in Stem Cells (PMID 23552853)
- Cannabinoids affects positive regulation of cell population proliferation, in Stem Cells (PMID 23552853)
- Cannabinoids inhibits the reaction [Carbachol results in increased positive regulation of gastric acid secretion] (PMID 27261847)
- Cannabinoids inhibits the reaction [Deoxyglucose results in increased positive regulation of gastric acid secretion] (PMID 27261847)
- Cannabinoids inhibits the reaction [Pentagastrin results in increased positive regulation of gastric acid secretion] (PMID 27261847)
- Cannabinoids results in decreased tubulin complex assembly (PMID 27208973)
